Organism: Homo sapiens

Regulation collected from pathway and interaction resources:
1. E2F4 (Transcription factor E2F4) regulates transcription of [this gene product] [HTRIdb; PMID 17531812]

Intercellular roles and location: cell surface, ecm, plasma membrane, transmembrane

Target: MDGA2
Identifier: Q7Z553
Protein name: MAM domain-containing glycosylphosphatidylinositol anchor protein 2